Organism: Homo sapiens

## Subunits
B-cell lymphoma/leukemia 10 (BCL10, UniProt O95999). Involved in adaptive immune response (PubMed:25365219). Promotes apoptosis, pro-caspase-9 maturation and activation of NF-kappa-B via NIK and IKK. May be an adapter protein between upstream TNFR1-TRADD-RIP complex and the downstream NIK-IKK-IKAP complex. Is a substrate for MALT1 (PubMed:18264101).
Caspase recruitment domain-containing protein 11 (CARD11, UniProt Q9BXL7). Involved in the costimulatory signal essential for T-cell receptor (TCR)-mediated T-cell activation. Its binding to DPP4 induces T-cell proliferation and NF-kappa-B activation in a T-cell receptor/CD3-dependent manner. Activates NF-kappa-B via BCL10 and IKK. Stimulates the phosphorylation of BCL10.
Mucosa-associated lymphoid tissue lymphoma translocation protein 1 (MALT1, UniProt Q9UDY8), EC 3.4.22.-. Enhances BCL10-induced activation of NF-kappa-B. Involved in nuclear export of BCL10. Binds to TRAF6, inducing TRAF6 oligomerization and activation of its ligase activity. Has ubiquitin ligase activity. MALT1-dependent BCL10 cleavage plays an important role in T-cell antigen receptor-induced integrin adhesion.

Enzyme or complex: CARMA1-BCL10-MALT1 complex